CMP-2-trimethylaminoethylphosphonate (cpd03380) in ModelSEED biochemistry

formula C14H25N4O10P2, charge -1, mass 471.0; SMILES C[N+](C)(C)CCP(=O)([O-])OP(=O)([O-])OC[C@H]1O[C@@H](n2ccc(N)nc2=O)[C@H](O)[C@@H]1O; InChIKey RNUGPSIGKYHQNQ-OJAKKHQRSA-M

Synonyms: CMP-N-trimethyl-2-aminoethylphosphonate

KEGG C05674; BiGG cmpntm2amep

Consumed in:
- PPi + CMP-2-trimethylaminoethylphosphonate => CTP + 2-Trimethylaminoethylphosphonate (rxn01885, EC 2.7.7.15)
- CMP-2-trimethylaminoethylphosphonate + 1,2-Diacyl-sn-glycerol <=> CMP + H+ + Diacylglyceryl-2-trimethylaminoethylphosphonate (rxn06812, EC 2.7.8.2)